Organism: Salmonella enteritidis PT4 (strain P125109)

Sub-pathway: L-isoleucine from 2-oxobutanoate
Step 2 of 4: Ketol-acid reductoisomerase (NADP(+)), gene ilvC (SEN3715), UniProt B5QVG7, EC 1.1.1.86
  (2R)-2,3-dihydroxy-3-methylbutanoate + NADP(+) = (2S)-2-acetolactate + NADPH + H(+) [RHEA:22068]
  (2R,3R)-2,3-dihydroxy-3-methylpentanoate + NADP(+) = (S)-2-ethyl-2-hydroxy-3-oxobutanoate + NADPH + H(+) [RHEA:13493]
  Cofactors: Mg(2+)
  Function: Involved in the biosynthesis of branched-chain amino acids (BCAA). Catalyzes an alkyl-migration followed by a ketol-acid reduction of (S)-2-acetolactate (S2AL) to yield (R)-2,3-dihydroxy-isovalerate. In the isomerase reaction, S2AL is rearranged via a Mg-dependent methyl migration to produce 3-hydroxy-3-methyl-2-ketobutyrate (HMKB). In the reductase reaction, this 2-ketoacid undergoes a metal-dependent reduction by NADPH to yield (R)-2,3-dihydroxy-isovalerate.
  Evidence for the pathway: by sequence model
Step 3 of 4: Dihydroxy-acid dehydratase, gene ilvD (SEN3710), UniProt B5QVG2, EC 4.2.1.9
  (2R)-2,3-dihydroxy-3-methylbutanoate => 3-methyl-2-oxobutanoate + H2O [RHEA:24809]
  (2R,3R)-2,3-dihydroxy-3-methylpentanoate => (S)-3-methyl-2-oxopentanoate + H2O [RHEA:27694]
  Cofactors: [2Fe-2S] cluster, Mg(2+)
  Evidence for the pathway: by sequence model

Pathway: L-isoleucine biosynthesis (amino-acid biosynthesis) in Salmonella enteritidis PT4 (strain P125109).
